SynGO synapse annotation of Tdrd1
Organism: Mus musculus
Type: Gene Ontology causal activity model
Rationale: The protein co-purifies with post-synaptic densities in a purification scheme starting from juvenile mouse hippocampus, and is identified by mass spectrometry. - The protein is listed in Sup.Table S12 tab "other fractions". 19/09/2018 Pim - Protein mentioned on row 331 of Suppl.Table.12. Experimental description: "juvenile mouse hippocampus"
Gene products: Tdrd1

Annotated activities:
1. activity of Tdrd1 [PMID 25211037]
   occurs in: synapse (part of hippocampal formation) [PMID 25211037]